putative multiple sugar transport system permease protein
KEGG ortholog K10547
Symbol: gguB

[Pathways]
* ABC transporters (map02010)

[Functional classification]
* KEGG Orthology (KO) > Brite Hierarchies > Protein families: signaling and cellular processes > Transporters
* Transporters > ABC transporters, prokaryotic type > Saccharide, polyol, and lipid transporters > Multiple sugar transporter

[Cross-references]
* COG: COG4214
* TC: 3.A.1.2.5 3.A.1.2.22

[References]
* Alvarez-Martinez MT et al. The Brucella suis homologue of the Agrobacterium tumefaciens chromosomal virulence operon chvE is essential for sugar utilization but not for survival in macrophages. J Bacteriol 183:5343-51 (2001) doi:10.1128/JB.183.18.5343-5351.2001
* Cornish A et al. Binding-protein-dependent sugar transport by Agrobacterium radiobacter and A. tumefaciens grown in continuous culture. J Gen Microbiol 135:3001-13 (1989) PMID:2614377
